Organism: Homo sapiens
Source: CORUM
Cell line: H1299 cells
Purification: chromatin immunoprecipitation assay
Reference: PMID 25746000

Subunits (2):
- ASH2L (ASH2 like, histone lysine methyltransferase complex subunit): Set1/Ash2 histone methyltransferase complex subunit ASH2
- MRTFA (myocardin related transcription factor A): Myocardin-related transcription factor A

Complex: ASH2L-MRTFA complex
MKL1 recruits ASH2 to activate MMP9 transcription and promote lung cancer cell migration and invasion.
Synonyms: ASH2-MKL1 complex
Functions: positive regulation of DNA-templated transcription
Disease: MMP9 is primarily responsible for catabolizing collagen type IV and elastin, paving the way for lung cancer metastasis.
